Organism: Homo sapiens
Source: DisGeNet, disease

Members (4):
CPOX, CYP1A2, HFE, UROD

Category: Porphyria Cutanea Tarda